References for The 2,6-Bis(benzimidazol-2-yl)pyridine and benzene Anion Carrier (BBP/B-AC) Family (TC 2.B.24)
============================================================

Peng, C.C., Z. Li, L.Q. Deng, Z.F. Ke, and W.H. Chen. (2016). 2,6-Bis(benzimidazol-2-yl)pyridine as a potent transmembrane anion transporter. Bioorg Med Chem Lett. [Epub: Ahead of Print]
Yu, X.H., C.C. Peng, X.X. Sun, and W.H. Chen. (2018). Synthesis, anionophoric activity and apoptosis-inducing bioactivity of benzimidazolyl-based transmembrane anion transporters. Eur J Med Chem 152: 115-125. [Epub: Ahead of Print]